# Pdp1, pyruvate dehyrogenase phosphatase catalytic subunit 1 (Rattus norvegicus)

Lipid-related gene in the LIPID MAPS Proteome Database (LMP012653). Gene ID 54705. UniProt A1L1J4.

Synonyms: Ppm2c;
Alternate names: [Pyruvate dehydrogenase [acetyl-transferring]]-phosphatase 1, mitochondrial; PDP 1; PDPC 1; pyruvate dehydrogenase phosphatase isoenzyme 1; pyruvate dehydrogenase phosphatase catalytic subunit 1; pyruvate dehydrogenase phosphatase, catalytic subunit 1; protein phosphatase 2C, magnesium dependent, catalytic subunit; protein phosphatase 2C, magnesium-dependent, catalytic subunit;
Map Location: 5q13
Summary: catalytic subunit of the mitochondrial matrix phosphatase; involved in reactivation of the pyruvate dehydrogenase complex [RGD, Feb 2006]
Catalytic Activity: [Pyruvate dehydrogenase (acetyl-transferring)] phosphate + H(2)O = [pyruvate dehydrogenase (acetyl-transferring)] + phosphate.
Cofactor: Name=Mg(2+); Xref=ChEBI:CHEBI:18420; Evidence={ECO:0000269 PubMed:17532339}; Note=Binds 2 magnesium ions per subunit. {ECO:0000269 PubMed:17532339};
Function: Catalyzes the dephosphorylation and concomitant reactivation of the alpha subunit of the E1 component of the pyruvate dehydrogenase complex.
Similarity: Belongs to the PP2C family. {ECO:0000305}.
Subcellular Location: Mitochondrion matrix.
Subunit: Heterodimer of a catalytic (PDP1) and a regulatory (PDPR) subunit. {ECO:0000269 PubMed:17532339}.
Tissue Specificity: Highly expressed in skeletal muscle.
Reactome pathways: Metabolism; Pyruvate metabolism; Pyruvate metabolism and Citric Acid (TCA) cycle; Regulation of pyruvate dehydrogenase (PDH) complex; The citric acid (TCA) cycle and respiratory electron transport
GO function: calcium ion binding (ISS); magnesium-dependent protein serine/threonine phosphatase activity (IDA); magnesium ion binding (IDA); protein complex binding (IMP); protein serine/threonine phosphatase activity (IMP); [pyruvate dehydrogenase (lipoamide)] phosphatase activity (IDA)
GO process: positive regulation of catalytic activity (IC); protein dephosphorylation (IDA)
GO component: mitochondrial matrix (TAS); mitochondrion (IDA)
Domains: Protein phosphatase 2C; Protein phosphatase 2C (PP2C)-like domain; Protein phosphatase 2C, manganese/magnesium aspartate binding site